Reaction: diphosphate + CO2 + 2-demethylmenaquinol-12 = H(+) + 1,4-dihydroxy-2-naphthoate + all-trans-dodecaprenyl diphosphate
Mass and charge balanced.
Compounds:
- diphosphate (MNXM11; chebi:33019), HO7P2, charge -3, SMILES [H]OP(=O)([O-])OP(=O)([O-])[O-]
- CO2 (MNXM13; chebi:16526), CO2, charge 0, SMILES O=C=O
- 2-demethylmenaquinol-12 (MNXM8525; chebi:84551), C70H104O2, charge 0, SMILES CC(C)=CCC/C(C)=C/CC/C(C)=C/CC/C(C)=C/CC/C(C)=C/CC/C(C)=C/CC/C(C)=C/CC/C(C)=C/CC/C(C)=C/CC/C(C)=C/CC/C(C)=C/CC/C(C)=C/CC1=CC(O)=C2C=CC=CC2=C1O
- H(+) (MNXM1; mnx:PROTON), H, charge 1, SMILES [H+]
- 1,4-dihydroxy-2-naphthoate (MNXM552; chebi:11173), C11H7O4, charge -1, SMILES O=C([O-])C1=C(O)C2=C(C=CC=C2)C(O)=C1
- all-trans-dodecaprenyl diphosphate (MNXM726929; chebi:84602), C60H97O7P2, charge -3, SMILES CC(C)=CCC/C(C)=C/CC/C(C)=C/CC/C(C)=C/CC/C(C)=C/CC/C(C)=C/CC/C(C)=C/CC/C(C)=C/CC/C(C)=C/CC/C(C)=C/CC/C(C)=C/CC/C(C)=C/COP(=O)([O-])OP(=O)([O-])[O-]

The same reaction in each source database:
- MetaCyc: all-trans-dodecaprenyl diphosphate + 1,4-dihydroxy-2-naphthoate + H+ => demethylmenaquinol-12 + diphosphate + CO2
- Rhea: all-trans-dodecaprenyl diphosphate + 1,4-dihydroxy-2-naphthoate + H(+) = 2-demethylmenaquinol-12 + CO2 + diphosphate
- ModelSEED: 1-4-Dihydroxy-2-naphthoate + all-trans-dodecaprenyl diphosphate = CO2 + PPi + demethylmenaquinol-12

Names: RXN-9360.c; 1,4-dihydroxy-2-naphthoate polyprenyltransferase
EC numbers: 2.5.1.74 (1,4-dihydroxy-2-naphthoate polyprenyltransferase)
Source identifiers: MetaCyc RXN-9360, Rhea 44816, ModelSEED rxn21348
MetaNetX MNXR122776
